KIF23 (Homo sapiens): relations recorded in Comparative Toxicogenomics Database
Gene-to-gene relations here were derived automatically, often by joining two papers through a shared chemical. They need not mean that one gene acts on the other.

KIF23 controls expression of CTNNB1.
KIF23 has its expression controlled by CYP3A4 [PMID 33884520]; TP53 [PMID 15016801].
KIF23 has its state changed by AQP7 [PMID 11972053, 32406909]; AQP9 [PMID 11972053, 19341753, 32406909]; AS3MT [PMID 28537708, 32406909]; CTSL [PMID 23968587, 32406909]; GSTO1 [PMID 16930657, 32406909]; OGA; PNP [PMID 12928150, 19248796, 32406909]; SLCO1B1 [PMID 16479312, 32406909].
KIF23 is affected by 1-chloro-2,4-dinitrobenzene [PMID 17374397]; 17beta-estradiol [PMID 16474171, 19484750, 32145629]; 2,2',4,4'-Tetrabromodiphenyl ether [PMID 31173147]; 2,3,7,8-tetrachlorodibenzodioxine [PMID 21496263]; 2,3-dimethoxynaphthalene-1,4-dione [PMID 19031421]; 2-methylcholine [PMID 21179406]; 2-palmitoylglycerol [PMID 37199045]; 4-(ethoxymethylene)-2-phenyloxazol-5-one [PMID 17374397]; 5-fluorouracil; Arsenic [PMID 25304211]; CGP 52608 [PMID 28238834]; CHIR 99021 [PMID 34933054]; Copper [PMID 20971185]; Dasatinib [PMID 20579391]; FR900359 [PMID 37730182]; L-ascorbic acid [PMID 17639512]; N,N,N',N'-tetrakis(2-pyridylmethyl)ethylenediamine [PMID 12888634]; N-Nitrosopyrrolidine [PMID 32234424]; Resveratrol [PMID 15767336, 23419489]; XAV939 [PMID 34933054]; acrolein [PMID 32699268]; acrylamide [PMID 32763439]; aflatoxin B1 [PMID 20106945]; all-trans-retinoic acid [PMID 33167477]; alpha-pinene [PMID 32699268].
KIF23 is affected by antimycin A [PMID 33512557]; aristolochic acid A [PMID 33212167]; arsenite(3-) [PMID 32406909]; azathioprine [PMID 22623647]; benzo[a]pyrene diol epoxide I [PMID 19150397, 20018196, 20382639]; bis(2-chloroethyl) sulfide [PMID 25102026]; bisphenol A [PMID 16474171, 25181051, 26063408, 26982218, 29275510, 32145629]; cadmium atom [PMID 21120746]; caffeine [PMID 35688186]; calcitriol [PMID 21592394]; choline [PMID 17616785]; cisplatin [PMID 27392435]; cobalt dichloride [PMID 19320972, 19376846, 24386269]; copper(II) oxide [PMID 22077320]; copper(II) sulfate [PMID 19549813]; cyclosporin A [PMID 20106945, 21632981]; deguelin [PMID 33512557]; diallyl trisulfide [PMID 34995734]; dicrotophos [PMID 28302478]; doxorubicin [PMID 30031762]; enzyme inhibitor [PMID 23301498]; eugenol [PMID 17374397]; formaldehyde [PMID 23649840]; gallic acid [PMID 34408198]; genistein [PMID 16474171].
KIF23 is affected by geraniol [PMID 27683099]; hydrogen peroxide [PMID 23410634]; ivermectin [PMID 32959892]; leflunomide [PMID 28988120]; lucanthone [PMID 21148553]; menadione [PMID 20044591, 23410634]; methotrexate [PMID 24657277]; ozone [PMID 32699268]; palbociclib [PMID 22869556]; paracetamol [PMID 22230336, 29067470, 33387578]; phenethyl isothiocyanate [PMID 26678675]; phorbol 13-acetate 12-myristate [PMID 19031421]; piroxicam [PMID 21858171]; polychlorobiphenyl [PMID 16474171]; propanal [PMID 26079696]; quercetin [PMID 17639512, 21632981]; riboflavin [PMID 20848206]; ribonucleotide; rotenone [PMID 33512557]; sodium arsenite [PMID 29301061]; sunitinib [PMID 31533062]; tamoxifen [PMID 15590111]; tebufenpyrad [PMID 33512557]; tert-butyl hydroperoxide [PMID 23410634]; testosterone [PMID 21592394].
KIF23 is affected by triclosan [PMID 30510588]; troglitazone [PMID 19140230]; valproic acid [PMID 23179753, 24383497, 27188386, 28001369]; volatile organic compound [PMID 32699268].
KIF23 is in a complex with G3BP1; RORA.